Type: protein
Organism: Homo sapiens

Curated causal relations that act on it:
- SOX9 (Transcription factor SOX-9) increases the expression of [this protein] by transcriptional regulation (indirect).
  Evidence (PMID 10980415; Homo sapiens): Since Sox9 also contains a potent transcription activation domain, it is a typical transcription factor. Sox9 which binds and activates this enhancer element, is required for chondrocyte differentiation and for expression of a series of chondrocyte-specific marker genes including Col2a1, Col9a2, [this protein] and Aggrecan.

Regulated entity: COL11A2
Identifier: P13942
Protein name: Collagen alpha-2(XI) chain